Reaction: O2 + Linoleate <-> Hydroperoxylinoleic acid (SABIO-RK)

Fusarium oxysporum: With incorporation of two atoms of oxygen (EC 1.13.11), FOXB_09004 (F9FRH4). Source: Manganese lipoxygenase of F. oxysporum and the structural basis for biosynthesis of distinct 11-hydroperoxy stereoisomers (PMID 26113537).
  - O2 + Linoleate => Hydroperoxylinoleic acid; rate law Michaelis-Menten; recombinant; pH 9; concentration(unknown compound) 6e-07 M, Km(Linoleate) 2.9e-05 ± 1e-05 M, concentration(Linoleate) 5e-06 to 0.0001 M, kcat 0.01217 ± 0.001167 s^-1
Homo sapiens: arachidonate 15-lipoxygenase (EC 1.13.11.33). Source: Kinetic investigations of the rate-limiting step in human 12- and 15-lipoxygenase (PMID 12731864).
  - O2 + Linoleate => Hydroperoxylinoleic acid; tissue reticulocyte; cofactor Fe2+; rate law Michaelis-Menten; recombinant; pH 7.5, 30 °C; kcat 10.1 ± 0.6 s^-1, concentration(unknown compound) 3e-08 M, concentration(Linoleate) 1e-06 to 2.5e-05 M, kcat/Km(Linoleate) 4.3e+06 ± 9e+05 M^-1 s^-1
  - Linoleate + O2 => Hydroperoxylinoleic acid; tissue reticulocyte; cofactor Fe2+; rate law Michaelis-Menten; recombinant; pH 7.5, 25 °C; concentration(O2) 5e-06 to 0.0003 M, Km(O2) 4.2e-06 ± 1.1e-06 M, kcat 5.2 ± 0.2 s^-1, concentration(Linoleate) 2.5e-05 M, kcat/Km(O2) 1.3e+06 ± 3e+05 M^-1 s^-1, concentration(unknown compound) 3e-08 M
  - O2 + Linoleate => Hydroperoxylinoleic acid; tissue reticulocyte; cofactor Fe2+; rate law Michaelis-Menten; recombinant; pH 7.5, 30 °C; concentration(unknown compound) 3e-08 M, kcat/Km(Linoleate) 4.3e+06 ± 9e+05 M^-1 s^-1, concentration(Linoleate) 1e-06 to 4.5e-05 M, kcat 10.1 ± 0.6 s^-1
  - O2 + Linoleate => Hydroperoxylinoleic acid; tissue reticulocyte; cofactor Fe2+; rate law Michaelis-Menten; recombinant; pH 7.5, 20 °C; concentration(unknown compound) 3e-08 M, kcat 10.2 ± 1.6 s^-1, concentration(Linoleate) 1e-06 to 2.5e-05 M
Phaseolus vulgaris: linoleate 13S-lipoxygenase (EC 1.13.11.12), LOXA (P27480). Source: Characterization of a membrane-associated apoplastic lipoxygenase in Phaseolus vulgaris L (PMID 15752687).
  - Linoleate + O2 => Hydroperoxylinoleic acid; tissue hypocotyl; rate law Michaelis-Menten; pH 6, 25 °C; Vmax 0.001272 M s^-1, Km(Linoleate) 0.0025 M, concentration(Linoleate) 0.00025 to 0.00125 M
Pyricularia oryzae: With incorporation of two atoms of oxygen (EC 1.13.11), MGG_08499 (G4NAP4). Source: Expression and characterization of manganese lipoxygenase of the rice blast fungus reveals prominent sequential lipoxygenation of α-linolenic acid (PMID 26264916).
  - O2 + Linoleate => Hydroperoxylinoleic acid; cofactor Mn2+; rate law Michaelis-Menten; recombinant; pH 9, 21 °C; Km(Linoleate) 8e-06 ± 4e-06 M, kcat 2.7 ± 0.27 s^-1, concentration(O2) 0.00025 M, concentration(Linoleate) 1e-05 to 0.0001 M